mevalonate pathway I

Organism: Homo sapiens
Source: HumanCyc (Pathway Commons 12) PWY-922

General Background The biosynthesis of isopentenyl diphosphate (IPP) occurs via the mevalonate pathway I (MVA pathway, this pathway). IPP is synthesized from the condensation of three acetyl-CoA molecules. About This Pathway In humans, the mevalonate pathway leads to cholesterol biosynthesis I, pwy-6061 and all steroid biosynthesis pathways via the formation of farnesyl diphosphate (FPP). IPP from this pathway is also used to synthesize cytosolic all-trans-geranyl-geranyl diphosphate (GGPP) which is used (along with FPP) for the prenylation of proteins.

Steps in order:

1. 2 acetyl-CoA ↔ acetoacetyl-CoA + coenzyme A
Reaction: 2 acetyl-CoA <=> coenzyme A + acetoacetyl-CoA
Location: cytosol
Catalyst: 3-ketoacyl-CoA thiolase, peroxisomal (ACAA1) [peroxisome] | cytosolic acetyl-CoA acetyltransferase | mitochondrial acetyl-CoA acetyltransferase; activated by Na+; activated by K+ | trifunctional enzyme beta subunit, mitochondrial precursor (HADHB) [mitochondrion] (EC 2.3.1.9)
Where:
  cytosolic acetyl-CoA acetyltransferase = complex of 4 acetyl-CoA acetyltransferase (ACAT2)
  mitochondrial acetyl-CoA acetyltransferase = complex of 4 acetyl-CoA acetyltransferase monomer (ACAT1)
References, PMID: 15733928, 17371050
Followed by: step 2

2. acetoacetyl-CoA + acetyl-CoA + H2O → (S)-3-hydroxy-3-methylglutaryl-CoA + coenzyme A + H+
Reaction: H2O + acetyl-CoA + acetoacetyl-CoA => coenzyme A + H+ + (S)-3-hydroxy-3-methylglutaryl-CoA
Location: cytosol
Catalyst: hydroxymethylglutaryl-CoA synthase | mitochondrial hydroxymethylglutaryl-CoA synthase (HMGCS2) [mitochondrial matrix] (EC 2.3.3.10)
Where:
  (S)-3-hydroxy-3-methylglutaryl-CoA = (3S)-3-hydroxy-3-methylglutaryl-CoA
  hydroxymethylglutaryl-CoA synthase = complex of 2 cytoplasmic hydroxymethylglutaryl-CoA synthase (HMGCS1)
References, PMID: 7913309, 7893153
Followed by: step 3

3. (S)-3-hydroxy-3-methylglutaryl-CoA + 2 NADPH + 2 H+ → (R)-mevalonate + coenzyme A + 2 NADP+
Reaction: 2 NADPH + 2 H+ + (S)-3-hydroxy-3-methylglutaryl-CoA => 2 NADP+ + coenzyme A + (R)-mevalonate
Location: cytosol
Catalyst: 3-hydroxy-3-methylglutaryl-coenzyme A reductase; inhibited by simvastatin acid; inhibited by cholesterol (EC 1.1.1.34)
Where:
  3-hydroxy-3-methylglutaryl-coenzyme A reductase = complex of 2 3-hydroxy-3-methylglutaryl-coenzyme A reductase monomer (HMGCR)
  simvastatin acid = mevinolinate
References, PMID: 10698924
Followed by: step 4

4. (R)-mevalonate + ATP → mevalonate-5-phosphate + ADP + H+
Reaction: ATP + (R)-mevalonate => ADP + H+ + mevalonate-5-phosphate
Location: cytosol
Catalyst: mevalonate kinase; inhibited by geranyl diphosphate; activated by (2E,6E)-farnesyl diphosphate (EC 2.7.1.36)
Where:
  mevalonate kinase = complex of 2 mevalonate kinase monomer (MVK)
References, PMID: 9325256
Followed by: step 5

5. mevalonate-5-phosphate + ATP ↔ mevalonate-diphosphate + ADP
Reaction: ATP + mevalonate-5-phosphate <=> mevalonate-diphosphate + ADP
Location: cytosol
Catalyst: PMKASE (PMVK) [peroxisomal matrix] (EC 2.7.4.2)
References, PMID: 17902708, 16519518
Followed by: step 6

6. mevalonate-diphosphate + ATP → isopentenyl diphosphate + CO2 + ADP + phosphate
Reaction: mevalonate-diphosphate + ATP => phosphate + isopentenyl diphosphate + ADP + CO2
Location: cytosol
Catalyst: diphosphomevalonate decarboxylase; inhibited by diphosphoglycolyl proline (EC 4.1.1.33)
Where:
  diphosphomevalonate decarboxylase = complex of 2 diphosphomevalonate decarboxylase (MVD)
References, PMID: 8626466, 18823933
Followed by: step 7

7. isopentenyl diphosphate ↔ dimethylallyl diphosphate
Reaction: isopentenyl diphosphate => dimethylallyl diphosphate
Location: cytosol
Catalyst: isopentenyl-diphosphate delta-isomerase 1 (IDI1) [peroxisome]; activated by Mg2+ | isopentenyl-diphosphate delta-isomerase 2 (IDI2) [peroxisome] (EC 5.3.3.2)
References, PMID: 8806705, 17202134

Genes (12): ACAA1, ACAT1, ACAT2, HADHB, HMGCR, HMGCS1, HMGCS2, IDI1, IDI2, MVD, MVK, PMVK